NDUFA8: pathway-derived functional interactions
Reactome functional interaction network. Organism: Homo sapiens.

- NDUFA8 is acted on by [activation] COQ10A, COQ10B, DMAC1, DMAC2, LYRM2, NDUFAF8, PYURF.
- NDUFA8 is functionally linked, without direction, to [same complex, shared input] ACAD9, COA1, ECSIT, MT-ND1, MT-ND2, MT-ND3, MT-ND4, MT-ND5, MT-ND6, NDUFA12, NDUFA9, NDUFAF1, NDUFAF2, NDUFAF3, NDUFAF4, NDUFAF5, NDUFAF6, NDUFAF7, NDUFB6, NDUFS1, NDUFS2, NDUFS3, NDUFS4, NDUFS5, NDUFS6, NDUFS7, NDUFS8, NDUFV1, NDUFV2, NDUFV3, TIMMDC1, TMEM126B, TMEM186.
- NDUFA8 is functionally linked, without direction, to [same complex] NDUFA1, NDUFA10, NDUFA11, NDUFA13, NDUFA2, NDUFA3, NDUFA5, NDUFA6, NDUFA7, NDUFAB1, NDUFB1, NDUFB10, NDUFB11, NDUFB2, NDUFB3, NDUFB4, NDUFB5, NDUFB7, NDUFB8, NDUFB9, NDUFC1, NDUFC2.